MNXR133679: phenylacetone monooxygenase

Reaction: methyl decanoate + NADP(+) + nonyl acetate + H2O = O2 + NADPH + 2-Dodecanone
Not balanced or not checked.
Compounds:
- methyl decanoate (MNXM100115; chebi:143577), C11H22O2, charge 0, SMILES CCCCCCCCCC(=O)OC
- NADP(+) (MNXM5; chebi:58349), C21H25N7O17P3, charge -3, SMILES NC(=O)C1=CC=C[N+]([C@@H]2O[C@H](COP(=O)([O-])OP(=O)([O-])OC[C@H]3O[C@@H](N4C=NC5=C4N=CN=C5N)[C@H](OP(=O)([O-])[O-])[C@@H]3O)[C@@H](O)[C@H]2O)=C1
- nonyl acetate (MNXM99906; chebi:87511), C11H22O2, charge 0, SMILES CCCCCCCCCOC(C)=O
- H2O (WATER; mnx:WATER), H2O, charge 0, SMILES [H]O[H]
- O2 (MNXM735438; chebi:15379), O2, charge 0, SMILES O=O
- NADPH (MNXM738702; chebi:57783), C21H26N7O17P3, charge -4, SMILES NC(=O)C1=CN([C@@H]2O[C@H](COP(=O)([O-])OP(=O)([O-])OC[C@H]3O[C@@H](N4C=NC5=C4N=CN=C5N)[C@H](OP(=O)([O-])[O-])[C@@H]3O)[C@@H](O)[C@H]2O)C=CC1
- 2-Dodecanone (MNXM99831; chebi:89284), C12H24O, charge 0, SMILES CCCCCCCCCCC(C)=O
EC numbers: 1.14.13.92 (phenylacetone monooxygenase)

The same reaction in each source database:
- SABIO-RK 8089: H+ + NADPH + O2 + 2-Dodecanone = H2O + NADP+ + Methyl decanoate + Nonyl acetate
